iECSF_1327: Lysine Metabolism
Organism: Escherichia coli SE15
3 reactions and 3 genes.

1. Piperideine dehydrogenase, EC 1.5.1
   2 H2O + Nicotinamide adenine dinucleotide + Piperideine → 5-Aminopentanoate + H+ + Nicotinamide adenine dinucleotide - reduced  (cytosol)
   Genes: ECSF_2961
   MetaNetX MNXR103138

2. Glutarate-semialdehyde:NAD+ oxidoreductase, EC 1.2.1.20
   H2O + Nicotinamide adenine dinucleotide + 5-Oxopentanoate ⇌ Glutarate + 2 H+ + Nicotinamide adenine dinucleotide - reduced  (cytosol)
   Genes: ECSF_2458
   Rhea 12065, 12064; KEGG R02401; MetaNetX MNXR102248

3. Glutaryl-CoA synthetase, EC 6.2.1.6
   ATP + Coenzyme A + Glutarate → ADP + Glutaryl-CoA mitochondria + Phosphate  (cytosol)
   Genes: ECSF_0661
   Rhea 14172, 14169; KEGG R02402; MetaNetX MNXR100212

Genes: ECSF_2961, ECSF_2458, ECSF_0661